Increase, cortisone leads to Increase, Glucocorticoid receptor activation
Key event relationship 1450, AOP-Wiki
Upstream event: Increase, cortisone
Downstream event: Increase, Glucocorticoid receptor activation

Part of:
- Network of SSRIs (selective serotonin reuptake inhibitors) (AOP 214)